Organism: Mus musculus
Source: UbiBrowser, known E3 ligase substrates

Substrates (3):
- Dll1 (delta like canonical Notch ligand 1): PMID 22199232
- Dll3 (delta like canonical Notch ligand 3): PMID 22199232
- Dll4 (delta like canonical Notch ligand 4): PMID 22199232

E3 family: RING
E3 ubiquitin ligase: Neurl1b (neuralized E3 ubiquitin protein ligase 1B)
